Pathway figure: Ror2-expression-responsive module
Paper: Ror2 Signaling and Its Relevance in Breast Cancer Progression. Michaela Bayerlová, et al. Front Oncol. 2017;7:135. PMC5483589, F5
Candidate Homo sapiens genes, from OCR of the figure and alias matching: ROR2, FLNA, PRKCZ, DVL2, MAPK10, RAPGEF3, UBE2C, CSK, MAPK13, TPM2, MAPKAPK3, ACTG2, BCL10, CEBPB, ADCY3, PPP3CA, PLCB4, MAPKAPK2, PRKACA, RPS6KA2, AQP2, CREB1, MED30, CD36, PER2, NPAS2, NR3C1, F7, PLIN2, FURIN, NFYC, AGT, ABCA1, TEAD3, MME, CTSZ, CTSD, ATP6AP2
Candidate Mus musculus genes, from OCR of the figure and alias matching: Ror2, Flna, Prkcz, Dvl2, Mapk10, Rapgef3, Ube2c, Csk, H3f3b, Mapk13, Tpm2, Mapkapk3, Actg2, Bcl10, Cebpb, Adcy3, Ppp3ca, Plcb4, Mapkapk2, Prkaca, Rps6ka2, Aqp2, Creb1, Med30, Cd36, Per2, Npas2, Nr3c1, F7, Plin2, Furin, Nfyc, Agt, Abca1, Tead3, Mme, Ctsz, Ctsd, Atp6ap2

Caption: Ror2-expression-responsive module. Non-canonical Wnt subnetwork representing a differentially regulated module of the Wnt pathway. The color coding corresponds to the fold-changes of the targets: blue represents downregulation and red upregulation of the genes in Ror2-overexpressing cells compared to the control MCF-7 cells. The smaller black nodes were introduced by Steiner tree analysis. The directed edges represent controlling interactions.
